Organism: Homo sapiens

Regulation collected from pathway and interaction resources:
FOXP3 (Forkhead box protein P3) regulates transcription of [this gene product] [HTRIdb; PMID 20554955]

Intercellular roles and location: intracellular

Target: CYS1
Identifier: Q717R9
Protein name: Cystin-1